Caption: Lysosomal, lipid, and cellular mechanisms leading to α-synuclein and Lewy body pathology. a Under normal conditions α-synuclein is a natively structured protein with synaptic and vesicular functions. In addition to monomeric α-synuclein, α-synuclein can exist as physiological α-synuclein multimers (tetramers). α-Synuclein is normally transported to intracellular sites, including the synapse, where it participates in synaptic release functions. b Several pathways are involved in the degradation of α-synuclein and maintenance of its steady-state levels, including the ubiquitin-proteasome system (UPS), and c endo-lysosomal pathways. Overexpression of the ubiquitin ligase, Nedd4, can rescue α-synuclein toxicity in animal models through increased degradation of α-synuclein through the endo-lysosomal pathway (see text). c GBA haploinsufficiency, or deficiencies in other lysosomal enzymes, chaperones or transport proteins, can cause dysfunction of the lysosome in Parkinson’s disease (PD) and Lewy body dementia (LBD). Increased expression or function of lysosomal enzymes including GBA and Lamp1 reduce α-synucleinopathy and can rescue midbrain dopamine neuron degeneration in α-synucleinopathy preclinical models. d Damaged mitochondria are degraded through the mitophagy pathway, which can also be disrupted in aging and in familial PD and increases autophagic lysosomal load. e As described in this review, the structural similarity of α-synuclein with apolipoproteins suggests an additional role for α-synuclein in lipid transport. An aberrant accumulation of lipids, including glycosphingolipids in aging and in PD, are associated with abnormal lipidation of α-synuclein, and eventually accumulation of α-synuclein into insoluble high molecular weight forms. Mutations in, overexpression of, and loss of function of α-synuclein, contribute to cellular toxicities and pathology, including perturbation of lipid-vesicle trafficking and axonal transport. Recent advanced microscopic evidence shows that the Lewy body is composed of a large lipid core also including cellular organelles including mitochondria, lipids and protein aggregates. ER (endoplasmic reticulum), Lys (lysosome), Mt (mitochondria), Ub (ubiquitin), Ves (vesicle)
Paper: Lipid and immune abnormalities causing age-dependent neurodegeneration and Parkinson’s disease. Penelope J. Hallett, et al. J Neuroinflammation. 2019;16:153. PMC6647317, Fig. 2
Pathway figure: Lysosomal, lipid, and cellular mechanisms leading to Alpha-synuclein and Lewy body pathology
